Gene set: SINGLE_GENE-ENCODED_CBPS
Species: Arabidopsis thaliana
Database: PlantGSEA
Description: Single gene-encoded CBPs
Collection: other

Genes (11):
- ABCB1 (ATP binding cassette subfamily B1)
- APY1 (apyrase 1)
- AT1G08110 (lactoylglutathione lyase family protein / glyoxalase I family protein)
- AT2G38800 (Plant calmodulin-binding protein-like protein)
- AT5G04020 (calmodulin binding protein)
- CIP111 (Cam interacting protein 111)
- CPN20 (chaperonin 20)
- PP7 (serine/threonine phosphatase 7)
- PSAN (photosystem I reaction center subunit PSI-N, chloroplast, putative / PSI-N, putative (PSAN))
- PSL4 (calmodulin-binding protein)
- ZWI (kinesin-like calmodulin-binding protein (ZWICHEL))
